Organism: Homo sapiens

Regulation collected from pathway and interaction resources:
1. Binding partners, no direction known: KRTAP10-9 [HINT, IntAct; PMID 26871637, 25416956]

Intercellular roles and location: intracellular

Target: MOBP
Identifier: Q13875
Protein name: Myelin-associated oligodendrocyte basic protein